A pathway in Populus trichocarpa.

How the pathway is wired:
- ADP leads to ATP
- NADP+ leads to NADPH

Also drawn, without a connecting line: light-harvesting complex II protein Lhcb1:O2-evolving Enhancer 1:O2-evolving Enhancer 2 (LOC7464819):O2-evolving Enhancer (LOC7490773) complex; light-harvesting complex I protein Lhca1:light harvesting complex I protein Lhca3:PSI reaction center subunit II:PSI reaction center subunit III complex; ATPase beta; ferredoxin NADP + reductase (PETH)

Members (10): light-harvesting complex I protein Lhca1, light harvesting complex I protein Lhca3, light-harvesting complex II protein Lhcb1, O2-evolving Enhancer 1, LOC7464819, PSI reaction center subunit II, PSI reaction center subunit III, PETH, ATPase beta, LOC7490773

Compounds: ADP (CHEBI:16761), ATP (CHEBI:15422), NADP+ (CHEBI:18009), NADPH (CHEBI:16474)

This is the pathway: Chloroplast electron transport chain
Organism: Populus trichocarpa. WikiPathways WP2861.
Classified as: electron transport chain pathway; classic metabolic pathway

This plant pathway represents the photosynthetic electron transport chain (chloroplast). Ligh is absorbed by photosystem II and electrons are released and transported through the chain and finally used by ferredoxin NADP+ reductase to reduce NADP+ into NADPH. The electron transport generates a proteom gradient that powers an ATPase to generate ATP. Both NADPH and ATP produced by this process are mostly used by the Calvin cycle (WP2860).

Diagram labels: Lumen; stroma; CHOLOROPLAST
References:
- Bohler S et al. (2010) Differential impact of chronic ozone exposure on expanding and fully expanded poplar leaves. Tree Physiol. PMID 21030406